Organism: Homo sapiens
EC: 2.7.4.3

Reactions catalysed
Adefovir + Adenosine triphosphate => Adefovir Monophosphate + Adenosine diphosphate
Adefovir => Adefovir Monophosphate
Tenofovir + Adenosine triphosphate => Tenofovir Monophosphate + Adenosine diphosphate

Function
Catalyzes the reversible transfer of the terminal phosphate group between ATP and AMP. This small ubiquitous enzyme involved in energy metabolism and nucleotide synthesis that is essential for maintenance and cell growth. Plays a key role in hematopoiesis.

Enzyme or complex: Adenylate kinase 2, mitochondrial (AK2, UniProt P54819)